Pathway figure: Cardiorenal protection of SGLT2 inhibitors—Perspectives from metabolic reprogramming
Paper: Cardiorenal protection of SGLT2 inhibitors—Perspectives from metabolic reprogramming. Yue-Ming Gao, et al. eBioMedicine. 2022 Sep;83:104215. PMC9396537, F4
Text mining of the figure suggests these Homo sapiens genes: FAS, SIRT3, SIRT1, MTOR
Text mining of the figure suggests these Mus musculus genes: Fas, fa, Sirt3, Sirt1, Mtor

Caption: Cardiorenal protection of SGLT2 inhibitor based on metabolic reprogramming. SGLT2 inhibition leads to marked glycosuria and a net caloric loss, which mimics a fasting-like metabolic response. The energy substrates shift from carbohydrates to FAs and ketone bodies, which restore ATP levels to exert cardiorenal protective effects. SGLT2 inhibitors induce a nutrient deprivation transcriptional paradigm via acting on nutrient-sensing pathways. SGLT2 inhibitors activate the AMPK/SIRT1/PGC-1α pathway, enhancing FAO and ketogenesis, which improve the energy state of the heart and kidney. In addition, the activated AMPK/SIRT1/PGC-1α pathway exerts other protective effects, including improving mitochondrial biogenesis and dynamics, enhancing autophagy, and attenuating oxidative stress. SGLT2 inhibitors inhibit the mTOR pathway and thereby improve insulin resistance, cardiac hypertrophy, fibrosis, and oxidative stress. In addition, inhibition of mTORC1 prevents tubular and podocyte damage, partially via the effects of increased ketone bodies on mTORC1. Abbreviations: SGLT2: sodium-glucose co-transporter 2; FA: fatty acids; LV: left ventricular; mTOR: mechanistic target of rapamycin; mTORC1: mechanistic target of rapamycin complex 1; SIRT1: silent information regulator 1; PGC-1α: peroxisome proliferator-activated receptor-gamma co-activator 1α; SIRT3: silent information regulator 3; HIF: hypoxia-inducible factor; CPT-1: carnitine palmitoyl transferase-1; β-Oxid: β-oxidation; ATP: adenosine triphosphate; ETC: electron transfer chain; DNA: deoxyribonucleic acid; IR: insulin resistance; ER: endoplasmic reticulum.
